A compound

Properties:
* Formula: C27H30O14
* Exact mass: 578.1636
* Mol weight: 578.52

Classification:
* Lipids > PK  Polyketides > PK12 Flavonoids > PK1211 Flavones and Flavonols
* Phytochemical compounds > Flavonoids > Flavonoids > Flavones
* Glycosides > C-glycosides

This compound is Violanthin.
KEGG compound C10196

Cross-references:
* CAS: 40581-17-7
* PubChem: 12382
* LIPIDMAPS: LMPK12110219
* KNApSAcK: C00006230
* NIKKAJI: J19.194I
